Curated chemical-gene interactions, Comparative Toxicogenomics Database
Organism: Homo sapiens

The compound results in decreased activity of protein:
- ACHE, BACE1 (PMID 22054058)

Interactions in context:
- the compound inhibits the reaction [APP protein modified form binds to APP protein modified form] (PMID 22054058)

Effects on cell and tissue processes:
- the compound results in decreased cell population proliferation, in Brain, Cell Line, Tumor (PMID 22054058)

Compound: memoquin (MeSH C521476)
